Pathway: tetrahydrofolate interconversion
Organism: Coxiella burnetii (strain Dugway 5J108-111)

Class: One-carbon metabolism

Member: Bifunctional protein FolD, gene folD (CBUD_1768), UniProt A9KGQ5, EC 1.5.1.5, 3.5.4.9
  (6R)-5,10-methylene-5,6,7,8-tetrahydrofolate + NADP(+) = (6R)-5,10-methenyltetrahydrofolate + NADPH [RHEA:22812]
  (6R)-5,10-methenyltetrahydrofolate + H2O = (6R)-10-formyltetrahydrofolate + H(+) [RHEA:23700]
  Evidence for the pathway: by sequence model
Member: Serine hydroxymethyltransferase, gene glyA (CBUD_0577), UniProt A9KBN4, EC 2.1.2.1
  (6R)-5,10-methylene-5,6,7,8-tetrahydrofolate + glycine + H2O = (6S)-5,6,7,8-tetrahydrofolate + L-serine [RHEA:15481]
  Cofactors: pyridoxal 5'-phosphate
  Location: Cytoplasm
  Evidence for the pathway: by sequence model
